# S-adenosylmethionine synthetase

Organism: Saccharomyces cerevisiae S288C

## Subunits
S-adenosylmethionine synthase 1 (SAM1, UniProt P10659), EC 2.5.1.6. Catalyzes the formation of S-adenosylmethionine from methionine and ATP.
S-AdenosylMethionine requiring (SAM2, UniProt P19358), EC 2.5.1.6. Catalyzes the formation of S-adenosylmethionine from methionine and ATP.

## Reactions catalysed
L-Methionine + Adenosine triphosphate + Water => Phosphate + Pyrophosphate + S-Adenosylmethionine